Compound: Triterpenoid
KEGG compound C06085

Reactions
  (S)-2,3-Epoxysqualene <=> Triterpenoid (R03201)

Comment
  Generic compound in reaction hierarchy

Cross-references
  PubChem: 8351
  ChEBI: 36615
